Reaction: 1-18:1(9Z)-2-lysophosphatidylcholine (MNXM1091652) + Triacylglycerol (18:1(9Z)/16:0/16:0) (MNXM1094214) = Phosphatidylcholine(18:1(9Z)/16:0) (MNXM1093763) + 1,2-Diacyl-sn-glycerol (1-(9Z)-octadecenoyl,2-hexadecanoyl, 18:1(9Z)/16:0) (MNXM146745)
Not balanced or not checked.
Compounds:
- 1-18:1(9Z)-2-lysophosphatidylcholine (MNXM1091652; biggM:1agpc181)
- Triacylglycerol (18:1(9Z)/16:0/16:0) (MNXM1094214; biggM:tag1819Z160160)
- Phosphatidylcholine(18:1(9Z)/16:0) (MNXM1093763; biggM:pc1819Z160)
- 1,2-Diacyl-sn-glycerol (1-(9Z)-octadecenoyl,2-hexadecanoyl, 18:1(9Z)/16:0) (MNXM146745; biggM:12dgr1819Z160)

The same reaction in each source database:
- BiGG: 1-18:1(9Z)-2-lysophosphatidylcholine + Triacylglycerol (18:1(9Z)/16:0/16:0) = 1,2-Diacyl-sn-glycerol (1-(9Z)-octadecenoyl,2-hexadecanoyl, 18:1(9Z)/16:0) + Phosphatidylcholine(18:1(9Z)/16:0)

Names: Phospholipid: diacylglycerol acyltransferase (18:1(9Z)/16:0/16:0)

Source identifiers: BiGG PLDAGAT_OLE_PALM_PALM_PC_5_c
MetaNetX MNXR161856
